# RAF family
Class: enzyme

Members:
1. A-Raf proto-oncogene, serine/threonine kinase: ARAF (A-Raf proto-oncogene, serine/threonine kinase)
2. B-Raf proto-oncogene, serine/threonine kinase: BRAF (B-Raf proto-oncogene, serine/threonine kinase)
3. kinase suppressor of ras 1: KSR1 (kinase suppressor of ras 1)
4. kinase suppressor of ras 2: KSR2 (kinase suppressor of ras 2)
5. Raf-1 proto-oncogene, serine/threonine kinase: RAF1 (Raf-1 proto-oncogene, serine/threonine kinase)